L-arginine biosynthesis in Bacillus cereus (strain 03BB102)

Class: Amino-acid biosynthesis

Regulator: Arginine repressor, gene argR (BCA_4284), UniProt C1ERP8
  Location: Cytoplasm
  Function: Regulates arginine biosynthesis genes.

Sub-pathway: N(2)-acetyl-L-ornithine from L-glutamate
Step 2 of 4: Acetylglutamate kinase, gene argB (BCA_4243), UniProt C1ER04, EC 2.7.2.8
  N-acetyl-L-glutamate + ATP = N-acetyl-L-glutamyl 5-phosphate + ADP [RHEA:14629]
  Location: Cytoplasm
  Evidence for the pathway: by sequence model
Step 3 of 4: N-acetyl-gamma-glutamyl-phosphate reductase, gene argC (BCA_4245), UniProt C1ER06, EC 1.2.1.38
  N-acetyl-L-glutamate 5-semialdehyde + phosphate + NADP(+) = N-acetyl-L-glutamyl 5-phosphate + NADPH + H(+) [RHEA:21588]
  Location: Cytoplasm
  Evidence for the pathway: by sequence model

Sub-pathway: carbamoyl phosphate from bicarbonate
Step 1 of 1: Carbamoyl phosphate synthase large chain, gene carB (BCA_3987), UniProt C1EPQ0, EC 6.3.4.16, 6.3.5.5
  hydrogencarbonate + L-glutamine + 2 ATP + H2O = carbamoyl phosphate + L-glutamate + 2 ADP + phosphate + 2 H(+) [RHEA:18633]
  hydrogencarbonate + NH4(+) + 2 ATP = carbamoyl phosphate + 2 ADP + phosphate + 2 H(+) [RHEA:18029]
  Cofactors: Mg(2+), Mn(2+)
  Evidence for the pathway: by sequence model

Sub-pathway: L-arginine from L-ornithine and carbamoyl phosphate
Step 2 of 3: Argininosuccinate synthase, gene argG (BCA_4746), UniProt C1EUX9, EC 6.3.4.5
  L-citrulline + L-aspartate + ATP = 2-(N(omega)-L-arginino)succinate + AMP + diphosphate + H(+) [RHEA:10932]
  Location: Cytoplasm
  Evidence for the pathway: by sequence model
